Organism: Mycobacterium leprae (strain Br4923)

Member: Lipoprotein signal peptidase, gene lspA (MLBr01199), UniProt B8ZR76, EC 3.4.23.36
  Release of signal peptides from bacterial membrane prolipoproteins. Hydrolyzes -Xaa-Yaa-Zaa-|-(S,diacylglyceryl)Cys-, in which Xaa is hydrophobic (preferably Leu), and Yaa (Ala or Ser) and Zaa (Gly or Ala) have small, neutral side chains.
  Location: Cell membrane; Multi-pass membrane protein
  Function: This protein specifically catalyzes the removal of signal peptides from prolipoproteins.
  Evidence for the pathway: by sequence model

Pathway: lipoprotein biosynthesis (signal peptide cleavage) (protein modification) in Mycobacterium leprae (strain Br4923).
